tartrolon D
Mus musculus, Comparative Toxicogenomics Database, MeSH C546306

Tartrolon D results in increased cleavage of protein:
- Casp3, Parp1 (PMID 39097071)

Tartrolon D results in increased expression of protein:
- Cd1d1, H2ax (PMID 39097071)

Tartrolon D affects the localization of protein:
- Hmgb1, Pdia3 (PMID 39097071)

Tartrolon D results in increased phosphorylation of protein:
- Eif2s1 (PMID 39097071)

Tartrolon D results in increased lipidation of protein:
- Map1lc3b (PMID 39097071)

Effects on cell and tissue processes:
- tartrolon D results in decreased cellular metabolic process, in Melanocytes, Cell Line, Tumor (PMID 39097071)
- tartrolon D results in decreased cellular metabolic process, in L Cells (PMID 39097071)
- tartrolon D affects regulation of cell size, in Melanocytes, Cell Line, Tumor (PMID 39097071)
